cytosolic arginine sensor for mTORC1 subunit 1
KEGG ortholog K23080
Symbol: CASTOR1

## Pathways
  mTOR signaling pathway (map04150)

## Genes in model organisms
  Homo sapiens (human): CASTOR1
  Mus musculus (house mouse): Castor1
  Rattus norvegicus (rat): Castor1
  Danio rerio (zebrafish): castor1

## Cross-references
  GO: 0034618

## References
  Chantranupong L et al. The CASTOR Proteins Are Arginine Sensors for the mTORC1 Pathway. Cell 165:153-164 (2016) doi:10.1016/j.cell.2016.02.035
